Reaction: enol-phenylpyruvate = 3-phenylpyruvate
Mass and charge balanced.
Compounds:
- enol-phenylpyruvate (MNXM1371227; chebi:16815), C9H7O3, charge -1, SMILES O=C([O-])C(O)=CC1=CC=CC=C1
- 3-phenylpyruvate (MNXM730221; chebi:18005), C9H7O3, charge -1, SMILES O=C([O-])C(=O)CC1=CC=CC=C1

The same reaction in each source database:
- Rhea: 3-phenylpyruvate = enol-phenylpyruvate
- SABIO-RK: Phenylpyruvate = Enol-Phenylpyruvate

Names: phenylpyruvate tautomerase; 2-hydroxymuconate tautomerase
EC numbers: 5.3.2; 5.3.2.1 (phenylpyruvate tautomerase); 5.3.2.6 (2-hydroxymuconate tautomerase)
Source identifiers: Rhea 17097, SABIO-RK 1580
MetaNetX MNXR197253
